Automatic matches of the figure's words to Homo sapiens gene names (unchecked): PTEN, GRB2, SRC, MTOR, BAD

Caption: Potential sites of action of small molecular weight inhibitors are indicated. In some cases inhibitors will suppress growth, apoptotic and cell cycle regulatory pathways. This diagram serves to illustrate the concept that targeting Raf/MEK/ERK and PI3K/Akt can have dramatic effects on many growth regulatory molecules. Proteins inactivated by S/T phosphorylation induced by the PI3K/Akt pathway are shown in black circles with white P in a black circle.
Paper: ROLES OF THE RAF/MEK/ERK PATHWAY IN CELL GROWTH, MALIGNANT TRANSFORMATION AND DRUG RESISTANCE. James A. McCubrey, et al. Biochim Biophys Acta. ;1773(8):1263-1284. PMC2696318, F7
Pathway figure: ROLES OF THE RAF/MEK/ERK PATHWAY IN CELL GROWTH, MALIGNANT TRANSFORMATION AND DRUG RESISTANCE
